salt inducible kinase 1
Class: enzyme
Family: QIK subfamily
Genes: human SIK1; mouse Sik1; rat Sik1

Ligands:
- Approved drug: bosutinib (inhibitor, inhibition; pIC50 8.5; human; PMID 25351958)
- Approved drug: dasatinib (inhibitor, inhibition; pIC50 8.5; human; PMID 25351958)
- ARN-3236 (inhibitor, inhibition, non-selective; pIC50 7.7; human; PMID 26590148)
- GLPG3312 (inhibitor, inhibition, non-selective; pIC50 8.7; human; PMID 38147525)
- HG-9-91-01 (inhibitor, inhibition, family selective; pIC50 9.0; human; PMID 23033494)
- PF-07899895 (inhibitor, inhibition; pIC50 8.9; human)
- compound 2c [PMID: 24900538] (inhibitor, inhibition; pIC50 8.3; human; PMID 24900538)